Regulation of developmental pigmentation enabled by scarb1 Drer
GO-CAM causal activity model. Organism: Danio rerio.

Activities:
1. activity of scarb1 [mutant phenotype: PMID 36931457]
   is causally upstream of or within regulation of developmental pigmentation [mutant phenotype: PMID 36931457]

2. activity of scarb1 [mutant phenotype: PMID 36931457]
   is causally upstream of or within regulation of fertilization [mutant phenotype: PMID 36931457]
Other statements:
- molecular_function
- regulation of developmental pigmentation
- regulation of fertilization
- scarb1

Gene products: scarb1